MNXR112611: R09174

Reaction: O2 + 1-Hydroxypyrene = 1-Hydroxypyrene-7,8-oxide + H2O
Not balanced or not checked.
EC numbers: 1.14.-.-

The same reaction in each source database:
- KEGG R09174: 1-Hydroxypyrene + Oxygen <=> 1-Hydroxypyrene-7,8-oxide + H2O
- ModelSEED rxn16036 (R09174): O2 + 2 H+ + 1-Hydroxypyrene = H2O + 1-Hydroxypyrene-7,8-oxide
